EC 3.4.15.1: peptidyl-dipeptidase A (BRENDA) (part 13 of 18)
Reaction: release of a C-terminal dipeptide, oligopeptide-/-Xaa-Yaa, when Xaa is not Pro, and Yaa is neither Asp nor Glu. Thus, conversion of angiotensin I to angiotensin II, with increase in vasoconstrictor activity, but no action on angiotensin II

Protein in Rattus norvegicus: studied in [Patchett 1985, Ondetti 1982, Sweet 1983, Huang 1984, Kido 1984, Ikemoto 1989, Corvol 1995, Piedimonte 1991, Yoshida 1990, Yokosawa 1985, Strittmatter 1985, Ward 1982, Velletri 1985, Daud 1990, Kalinina 1997, Hayakari 2003, Oh 2003, Maeda 2005, Oh 2004, Hagiwara 2005, Saiga 2006, Xu 2006, Allard 2007, Molteni 2006, Yayama 2007]; studied in [Nakano 2006, Ceconi 2007a, Ishii 2006, Murray 2007, Tuerkay 2008, Toba 2006, Takai 2007, Windt 2008, Santos 2008, Miguel 2007, Katayama 2007, Hayashi 2007, Ren 2008, Diaz-Sylvester 2008, Montenegro 2009, Hamming 2008, Diz 2008, Saiga 2008, Kim 2008, Richardson 2008, Olszanecki 2008, Otani 2009, Nakahara 2010, Lucero 2010, Wijesekara 2010]; studied in [Wang 2014, Arutyunyan 2014, Crestani 2014]; low molecular weight angiotensin I converting enzyme [Lanzillo 1977b]; Sprague-Dawley [Augustyniak 2007, Weisinger 2008]; spontaneous hypertension rats [Chen 2007]; with experimental chronic heart failure [Fedorov 2006]; Wistar rats [Gokce 2008]; spontaneously hypertensive rats [Qian 2007, Katayama 2008, Minami 2007]; spontaneously hypertensive model rats [Kodera 2006]; male Wistar [Alaei 2007]; female Wistar rats [Mecawi 2009]; male Wistar rats [Thaveau 2010]; Ace (P47820) (spontaneously hypertensive rats) [Ogawa 2009]; Zucker rats and Sprague-Dawley rats [Adam 2010]; male Sprague Dawley rats [Velkoska 2010]; Ace (P47820) (wild-type Wistar and spontaneously hypertensive rats (SHR) derived thereof) [Reis 2018]; Ace (P47820) [Zouari 2017]; Ace (P47820) (spontaneously hypertensive rats, SHR) [Takagaki 2015]
Natural substrates and products in Rattus norvegicus: Arg-Pro-Lys-Pro-Gln-Gln-Phe-Phe-Gly-Leu-Met-NH2 + H2O -> ? (i.e. substance P, lung and brain ACE cleave substance P via two pathways. In one pathway ACE first releases Gly-Leu-Met-NH2 and then dipeptides sequentially from the carboxyl terminus. The other first produces Leu-Met-NH2 and then releases dipeptides to leave substance P(1-5)) [Strittmatter 1985]; potential role of follicular enzyme in early stages of follicular maturation and atresia [Daud 1990]; angiotensin I + H2O -> angiotensin II + L-His-L-Leu [Ren 2008, Diaz-Sylvester 2008, Montenegro 2009, Hamming 2008, Diz 2008, Saiga 2008, Kim 2008, Richardson 2008, Olszanecki 2008, Zouari 2017, Takagaki 2015]; bradykinin + H2O -> ? [Ren 2008, Lucero 2010]; angiotensin I + H2O -> angiotensin II + His-Leu (i.e. DRVYIHPFHL; product: i.e. DRVYIHPF) [Montenegro 2009, Lucero 2010]; bradykinin + H2O -> L-Phe-L-Arg + L-Ser-L-Pro + L-Arg-L-Pro-L-Pro-Gly-L-Phe [Montenegro 2009]; angiotensin I + H2O -> angiotensin II + His-Leu [Ogawa 2009]; bradykinin + H2O -> ? (bradykinin is a nonapeptide released from high molecular weight kininogen, it exerts its vasodilatory effect mainly by stimulation of B2 receptors) [Adam 2010]; ACE degrades bradykinin, other vasoactive peptides, and activates angiotensin [Adam 2010]; ACE interacts with beta-arrestin1 [Reis 2018]
Substrates and products in Rattus norvegicus: hippuryl-His-Leu + H2O -> hippuric acid + His-Leu [Ondetti 1982, Huang 1984, Kido 1984, Corvol 1995, Yoshida 1990, Strittmatter 1985, Velletri 1985, Kalinina 1997, Oh 2004, Miguel 2007, Hayashi 2007, Otani 2009, Ogawa 2009, Velkoska 2010, Arutyunyan 2014, Crestani 2014]; bradykinin + H2O -> Phe-Arg + Ser-Pro + Arg-Pro-Pro-Gly-Phe [Corvol 1995, Yoshida 1990]; Arg-Pro-Lys-Pro-Gln-Gln-Phe-Phe-Gly-Leu-Met-NH2 + H2O -> Arg-Pro-Lys-Pro-Gln-Gln-Phe-Phe-Gly + Leu-Met-NH2 [Yokosawa 1985]; Arg-Pro-Lys-Pro-Gln-Gln-Phe-Phe-Gly-Leu-Met-NH2 + H2O -> Arg-Pro-Lys-Pro-Gln-Gln-Phe-Phe-Gly + Leu-Met-NH2 (i.e. substance P) [Strittmatter 1985]; Arg-Pro-Lys-Pro-Gln-Gln-Phe-Phe-Gly-Leu-Met-NH2 + H2O -> Arg-Pro-Lys-Pro-Gln-Gln-Phe-Phe-Gly + Leu-Met-NH2 (lung and brain ACE cleave substance P via two pathways. In one pathway ACE first releases Gly-Leu-Met-NH2 and then dipeptides sequentially from the carboxyl terminus. The other first produces Leu-Met-NH2 and then releases dipeptides to leave substance P(1-5)) [Strittmatter 1985]; His-Lys-Thr-Asp-Ser-Phe-Val-Gly-Leu-Met-NH2 + H2O -> His-Lys-Thr-Asp-Ser-Phe-Val-Gly + Leu-Met-NH2 (i.e. substance K, degraded by striatal but not by lung enzyme) [Strittmatter 1985]; Luteinizing hormone-releasing hormone + H2O -> ? (degraded by striatal and by lung enzyme) [Strittmatter 1985]; N-(1-(S)-carboxy-3-phenylpropyl)-L-Ala-L-Pro + H2O -> ? (i.e. MK-422) [Strittmatter 1985]; N-(1-(S)-carboxy-3-phenylpropyl)-L-Lys-L-Pro + H2O -> ? (i.e. MK-522) [Strittmatter 1985]; physalaemin + H2O -> pGlu-Ala-Asp-Pro-Asn-Lys-Phe-Tyr-Gly + Leu-Met-NH2 (degraded by striatal and by lung enzyme) [Strittmatter 1985]; hippuryl-Phe-Arg + H2O -> hippuric acid + Phe-Arg [Kalinina 1997]; angiotensin I + H2O -> angiotensin II + His-Leu [Hayakari 2003]; LVVYPWTQRY + H2O -> LVVYPWTQ + RY + LVVY + PW + LVVYPW + TQ (product: dipeptide TQ is unidentified. Sequential removal of dipeptides in three consecutive steps) [Hayakari 2003]; hippuryl-L-His-L-Leu + H2O -> hippuric acid + L-His-L-Leu [Montenegro 2009, Hamming 2008, Saiga 2008, Richardson 2008]; ACE is a dipeptidyl carboxypeptidase [Wijesekara 2010]; bradykinin + H2O -> ? [Adam 2010]; N-[3-(2-furyl)acryloyl]-L-phenylalanylglycylglycine + H2O -> ? [Zouari 2017]
Metals and ions in Rattus norvegicus: NaCl (stimulates hydrolysis of hippuryl-His-Leu in concentration-dependent manner between 0 and 300 mM) [Yoshida 1990]; NaCl [Velletri 1985]; Zinc (0.3 mM ZnCl2 completely reverses the inhibition caused by 0.1 mM EDTA) [Velletri 1985]; NaCl (activates) [Lanzillo 1977b]; Zn2+ (required) [Wijesekara 2010]; Na+ (rats exposed to a high-sodium diet show an enhanced ACE activity) [Crestani 2014]
Activators (+) in Rattus norvegicus: Cl- (required) [Yokosawa 1985]; Cl- (activation, optimal NaCl concentration for the brain enzyme in hydrolysis of LVVYPWTQRY is 10 mM, optimal concentration for hydrolysis of angiotensin I is 200 mM) [Hayakari 2003]
Inhibitors (-) in Rattus norvegicus: design and properties of N-carboxyalkyldipeptide inhibitors [Patchett 1985]; enapril [Sweet 1983]; enaprilat [Sweet 1983, Corvol 1995]; N-[(S)-1-Carboxy-3-phenylpropyl]-L-Ala-L-Pro [Sweet 1983]; L-681,176 (purification of the inhibitor found in the culture filtrate of Streptomyces sp. MA 5143) [Huang 1984]; 15B2 (an inhibitor isolated from the culture broth of Actinomadura sp. No. 937ZE-1) [Kido 1984]; endogenous inhibitor from rat heart may modulate the activity of the enzyme in the heart in response to alterations of the oxidation-reduction balance in the tissue, MW of the inhibitor is about 100000 Da [Ikemoto 1989]; captopril [Corvol 1995, Yoshida 1990, Yokosawa 1985, Strittmatter 1985, Velletri 1985, Murray 2007, Hayashi 2007, Montenegro 2009, Kim 2008, Thaveau 2010]; dexamethasone (markedly inhibits the plasma extravasion in the tracheal mucosa produced by substance P. The simultanous inhibition of neutral endopeptidase and angiotensin converting enzyme completely reverses the effect of dexamethasone on substance P-induced extravasion) [Piedimonte 1991]; 1,10-phenanthroline [Yoshida 1990, Ward 1982, Velletri 1985]; bradykinin potentiator B [Yoshida 1990]; EDTA [Yoshida 1990, Yokosawa 1985, Strittmatter 1985, Ward 1982, Velletri 1985, Lanzillo 1977b, Hayashi 2007]; NaCl (concentration dependent inhibition of hippuryl-His-Leu between 0 and 100 mM) [Yoshida 1990]; MK-421 [Yokosawa 1985]; S-acetylcaptopril [Strittmatter 1985]; angiotensin I [Ward 1982]; bradykinin [Ward 1982]; captopril (i.e. SQ 14225) [Ward 1982]; Teprotide (i.e. SQ 20881) [Ward 1982]; Co2+ (testicular enzyme is inhibited, lung enzyme not) [Velletri 1985]; bradykinin potentating factor nonapeptide [Lanzillo 1977b]; iodoMK-351A [Daud 1990]; benzoyl-NHCOCH2CH(COOH)-Ala-Pro-OH [Kalinina 1997]; benzoyl-NHCOCH2CH(COOH)-Trp-Pro-OH [Kalinina 1997]; the presence of verticione, verticine, peimisine may be responsible, at least in part, for the antihypertensive action of the bulbs of Fritillaria ussuriensis [Oh 2003]; peimisine (IC50: 0.5265 mM) [Oh 2003]; verticine (IC50: 0.3128 mM) [Oh 2003]; verticinone (IC50: 0.165 mM) [Oh 2003]; captopril (0.00002 mM) [Oh 2004]; isorhamnetin-3-beta-glucopyranoside (IC50: 0.4089 mM) [Oh 2004]; kaempferol-3-alpha-arabinopyranoside (IC50: 0.3928 mM) [Oh 2004]; isolation of angiotensin converting enzyme (ACE) inhibitory flavonoids from Sedum sarmentosum [Oh 2004]; quercetin 3-O-alpha-(6''-p-coumaroylglucosyl-beta -1,2-rhamnoside) (IC50: 0.351 mM) [Oh 2004]
Inhibitors (-) in Rattus norvegicus: quercetin-3-beta-glucopyranoside (IC50: 0.7088 mM) [Oh 2004]; quercetin-3-O-alpha-(6''-caffeoylglucosyl-beta-1,2-rhamnoside) (IC50: 0.1589 mM) [Oh 2004]; D-mannitol (antihypertensive effect in spontaneously hypertensive rats by oral administration) [Hagiwara 2005]; hot water extract of Tamogi-take mushroom, antihypertensive effect in spontaneously hypertensive rats by oral administration [Hagiwara 2005]; Gly-Phe-Hyp-Gly-Thr-Hyp-Gly-Leu-Hyp-Gly-Phe (inhibitory peptide derived from chicken breast muscle possesses hypotensive activity for spontaneously hypertensive rats) [Saiga 2006]; enalapril (acute angiotensin-converting enzyme inhibition evokes bradykinin-induced sympathetic activation in diabetic rats) [Augustyniak 2007]; ramipril (in the early phase of diabetes, the angiotensin-converting enzyme inhibitor reverses glomerular overexpression and activation of some critical growth factor pathways and increases protection against oxidative stress. These effects involve B2-kinin receptor activation) [Allard 2007]; inhibitory peptides from rice dreg hydrolysate (significant antihypertensive action and no other side effects by oral administration in spontaneous hypertension rats) [Chen 2007]; lisinopril (angiotensin-converting enzyme inhibitor enhances the liver regeneration in rats after partial hepatectomy. Angiotensin-converting enzyme enhanced the hepatic regenerative response to PH by two independent mechanisms: an activation of B2 receptors and inhibition of angiotensin II production, both of which may stimulate production of hepatocyte growth factor, resulting in enhancement of the hepatic regeneration) [Yayama 2007]; Leu-Gln-Pro (competitive) [Nakano 2006]; Leu-Lys-Tyr (competitive) [Nakano 2006]; Leu-Val-Tyr (competitive) [Nakano 2006]; captopril (lipophilic ACE inhibitors quinapril, enalapril, and captopril increase the survival and lifetime of rats with experimental chronic heart failure) [Fedorov 2006]; enalapril (lipophilic ACE inhibitors quinapril, enalapril, and captopril increase the survival and lifetime of rats with experimental chronic heart failure) [Fedorov 2006]; quinapril (lipophilic ACE inhibitors quinapril, enalapril, and captopril increase the survival and lifetime of rats with experimental chronic heart failure) [Fedorov 2006]; enalapril (the angiotensin-converting enzyme inhibitor has no significant effect on apoptosis induced via endotoxic shock with Escherichia coli lipopolysaccharides) [Ceconi 2007a]
Inhibitors (-) in Rattus norvegicus: perindopril (chronic in vivo administration of the angiotensin-converting enzyme inhibitor reduces apoptosis induced via endotoxic shock with Escherichia coli lipopolysaccharides) [Ceconi 2007a]; quinapril (the angiotensin-converting enzyme inhibitor has no significant effect on apoptosis induced via endotoxic shock with Escherichia coli lipopolysaccharides) [Ceconi 2007a]; ramipril (the angiotensin-converting enzyme inhibitor has no significant effect on apoptosis induced via endotoxic shock with Escherichia coli lipopolysaccharides) [Ceconi 2007a]; trandolapril (the angiotensin-converting enzyme inhibitor has no significant effect on apoptosis induced via endotoxic shock with Escherichia coli lipopolysaccharides) [Ceconi 2007a]; N-[(1S)-1-(ethoxycarbonyl)-3-phenylpropyl]-L-alanyl-L-proline (accelerated nitrotyrosine content in the renal cortex during high-glucose conditions is prevented by treatment with the angiotensin-converting enzyme inhibitor treatment. The suppressed degradation of nitrotyrosine in the renal cortex by the angiotensin-converting enzyme inhibitor enhances both superoxide anion degradation per se and antioxidative effects including activation of superoxide dismutase) [Ishii 2006]; KVLPVPQ [Murray 2007]; PSGQYY [Murray 2007]; YGGY [Murray 2007]; YGLF [Murray 2007]; enalapril (reduces the liver tissue transforming growth factor beta-1 and has an ameliorating effect on the fibrosis markers transforming growth factor beta-1 and matrix metalloproteinase-2. Enalapril does not affect the process of liver fibrosis at all (induced in rats by bile-duct ligation)) [Tuerkay 2008]; captopril (plasma angiotensin converting enzyme inhibitors) [Takai 2007]; enalapril (plasma angiotensin converting enzyme inhibitors) [Takai 2007]; tissue angiotensin converting enzyme inhibitors exert more pronounced antithrombotic effect than plasma ACE-Is in experimental thrombosis [Takai 2007]; perindopril (itssue angiotensin converting enzyme inhibitors) [Takai 2007]; quinapril (tissue angiotensin converting enzyme inhibitors) [Takai 2007]; lisinopril (therapeutic resistance to angiotensin converting enzyme inhibition is related to a difference in the combination of renal pharmacodynamic and pharmacokinetic characteristics in non-responders, primarily consisting of increased renal expression of angiotensin converting enzyme and higher angiotensin converting enzyme inhibitor clearance) [Windt 2008]; N-[(1S)-1-(ethoxycarbonyl)-3-phenylpropyl]-L-alanyl-L-proline (independent of diet enalapril treatment decreases food intake, energetic gain and body weight in normotensive young rats, followed by reduced body fat mass and serum leptin) [Santos 2008]
Inhibitors (-) in Rattus norvegicus: lisinopril [Gokce 2008, Diz 2008]; ESIINF (the inhibitor produces an acute blood-pressure-lowering effect in spontaneously hypertensive rats upon a single oral administration) [Miguel 2007]; YRGGLEPINF (the inhibitor produces an acute blood-pressure-lowering effect in spontaneously hypertensive rats upon a single oral administration) [Miguel 2007]; Trp-Pro-Glu-Ala-Ala-Glu-Leu-Met-Met-Glu-Val-Asp-Pro (noncompetitive inhibitor.The peptide has an antihypertensive effect according to the time-course measurement after oral administration to spontaneously hypertensive rats. Maximal reduction is detected 3 h after oral administration at a dose of 10 mg/kg of body weight) [Qian 2007]; EKERERQ [Katayama 2008]; KRQKYDI (competitive inhibitor, the strongest inhibitor among reported troponin-originated peptides. The inhibhitor is slowly hydrolyzed by treatment with angiotensin I-converting enzyme. When KRQKYDI is administered orally to spontaneously hypertensive rats at a dose of 10 mg/kg, a temporary antihypertensive activity is observed at 3 and 6 h after administration) [Katayama 2008]; ASYDTKF [Kodera 2006]; bradykinin-potentiator B [Kodera 2006]; bradykinin-potentiator C [Kodera 2006]; EDENNPFYLR [Kodera 2006]; IPPGVPYWT [Kodera 2006]; angiotensin I-converting enzyme inhibitory peptides from protein hydrolysates by a soybean protease D3 [Kodera 2006]; NWGPLV [Kodera 2006]; PNNKPFQ [Kodera 2006]; PRVF [Kodera 2006]; QVVF [Kodera 2006]; TPRVF [Kodera 2006]; YVVFK [Kodera 2006]; Val-Lys-Lys-Val-Leu-Gly-Asn-Pro (the angiotensin-I converting enzyme inhibitory peptide derived from porcine skeletal muscle myosin is a noncompetitive inhibitor that is slowly hydrolyzed by angiotensin-I converting enzyme. At the dose of 10 mg/kg, this peptide shows antihypertensive activity after a maximum of 3 h of administration) [Katayama 2007]; perindopril (in growing spontaneously hypertensive rats, chronic treatment with perindopril enhances untrained exercise capacity, while it does no affect acquired exercise capacity as a result of exercise training. Perindopril promotes adaptive changes of skeletal muscle in response to exercise such as increases in capillary density and percentage of type I fibre) [Minami 2007]; nicotianamine (mixed inhibition. The preferential inhibition of circulating and tissue angiotensin I-converting enzyme by nicotianamine can contribute to the suppression of hypertension) [Hayashi 2007]; captopril (the anngiotensin converting enzyme inhibitor captopril modifies conditioned place preference induced by morphine and morphine withdrawal signs in rats) [Alaei 2007]

References:
[Patchett 1985] Patchett, A.A.; Cordes, E.H. The design and properties of N-carboxyalkyldipeptide inhibitors of angiotensin-converting enzyme (1985), Adv. Enzymol. Relat. Areas Mol. Biol., 57, 1-84.
[Ondetti 1982] Ondetti, M.A.; Cushman, D.W. Enzymes of the renin-angiotensin system and their inhibitors (1982), Annu. Rev. Biochem., 51, 283-308.
[Sweet 1983] Sweet, C.S. Pharmacological properties of the converting enzyme inhibitor, enalapril maleate (MK-421) (1983), Fed. Proc., 42, 167-170.
[Huang 1984] Huang, L.; Rowin, G.; Dunn, J.; Sykes, R.; Dobna, R.; Mayles, B.A.; Gross, D.M.; Burg, R.W. Discovery, purification and characterization of the angiotensin converting enzyme inhibitor, L-681,176, produced by Streptomyces sp. MA 5143a (1984), J. Antibiot., 37, 462-465.
[Kido 1984] Kido, Y.; Hamakado, T.; Anno, M.; Miyagawa, E.; Motoki, Y. Isolation and characterization of I5B2, a new phosphorus containing inhibitor of angiotensin I converting enzyme produced by Actinomadura sp (1984), J. Antibiot., 37, 965-969.
[Ikemoto 1989] Ikemoto, F.; Song, G.B.; Tominaga, M.; Yamamoto, K. Endogenous inhibitor of angiotensin converting enzyme in the rat heart (1989), Biochem. Biophys. Res. Commun., 159, 1093-1099.
[Corvol 1995] Corvol, P.; Williams, T.A.; Soubrier, F. Peptidyl dipeptidase A: angiotensin I-converting enzyme (1995), Methods Enzymol., 248, 283-305.
[Piedimonte 1991] Piedimonte, G.; McDonald, D.M.; Nadel, J.A. Neutral endopeptidase and kininase II mediate glucocorticoid inhibition of neurogenic inflammation in the rat trachea (1991), J. Clin. Invest., 88, 40-44.
[Yoshida 1990] Yoshida, T.; Nosaka, S. Some characteristics of a peptidyl dipeptidase (kininase II) from rat CSF: differential effects of NaCl on the sequential degradation steps of bradykinin (1990), J. Neurochem., 55, 1861-1869.
[Yokosawa 1985] Yokosawa, H.; Endo, S.; Ohgaki, Y.; Maeyama, J.; Ishii, S. Hydrolysis of substance P and its analogs by angiotensin-converting enzyme from rat lung. Characterization of endopeptidase activity of the enzyme (1985), J. Biochem., 98, 1293-1299.
[Strittmatter 1985] Strittmatter, S.M.; Thiele, E.A.; Kapiloff, M.S.; Snyder, S.H. A rat brain isozyme of angiotensin-converting enzyme. Unique specificity for amidated peptide substrates (1985), J. Biol. Chem., 260, 9825-9832.
[Ward 1982] Ward, P.E.; Sheridan, M.A. Angiotensin I converting enzyme of rat intestinal and vascular surface membrane (1982), Biochim. Biophys. Acta, 716, 208-216.
[Velletri 1985] Velletri, P.A.; Billingsley, M.L.; Lovenberg, W. Thermal denaturation of rat pulmonary and testicular angiotensin-converting enzyme isozymes. Effects of chelators and CoCl2 (1985), Biochim. Biophys. Acta, 839, 71-82.
[Lanzillo 1977b] Lanzillo, J.J.; Fanburg, B.L. Low molecular weight angiotensin I converting enzyme from rat lung (1977), Biochim. Biophys. Acta, 491, 339-344.
[Daud 1990] Daud, A.I.; Bumpus, F.M.; Husain, A. Characterization of angiotensin I-converting enzyme (ACE)-containing follicles in the rat ovary during the estrous cycle and effects of ACE inhibitor on ovulation (1990), Endocrinology, 126, 2927-2934.
[Kalinina 1997] Kalinina, E.V.; Posdnev, V.F.; Komissarova, N.V.; Gomazkov, O.A. Effect of new peptide inhibitors on the ratio of angiotensin I-converting and kinin-degrading activities of dipeptidyl carboxypeptidase (angiotensin-converting enzyme) (1997), Biochemistry, 62, 247-250.
[Hayakari 2003] Hayakari, M.; Satoh, K.; Izumi, H.; Kudoh, T.; Asano, J.; Yamazaki, T.; Tsuchida, S. Kinetic-controlled hydrolysis of Leu-Val-Val-hemorphin-7 catalyzed by angiotensin-converting enzyme from rat brain (2003), Peptides, 24, 1075-1082.
[Oh 2003] Oh, H.; Kang, D.G.; Lee, S.; Lee, Y.; Lee, H.S. Angiotensin converting enzyme (ACE) inhibitory alkaloids from Fritillaria ussuriensis (2003), Planta Med., 69, 564-565.
[Maeda 2005] Maeda, S.; Iemitsu, M.; Jesmin, S.; Miyauchi, T. Acute exercise causes an enhancement of tissue renin-angiotensin system in the kidney in rats (2005), Acta Physiol. Scand., 185, 79-86.
[Oh 2004] Oh, H.; Kang, D.G.; Kwon, J.W.; Kwon, T.O.; Lee, S.Y.; Lee, D.B.; Lee, H.S. Isolation of angiotensin converting enzyme (ACE) inhibitory flavonoids from Sedum sarmentosum (2004), Biol. Pharm. Bull., 27, 2035-2037.
[Hagiwara 2005] Hagiwara, S.Y.; Takahashi, M.; Shen, Y.; Kaihou, S.; Tomiyama, T.; Yazawa, M.; Tamai, Y.; Sin, Y.; Kazusaka, A.; Terazawa, M. A phytochemical in the edible Tamogi-take mushroom (Pleurotus cornucopiae), D-mannitol, inhibits ACE activity and lowers the blood pressure of spontaneously hypertensive rats (2005), Biosci. Biotechnol. Biochem., 69, 1603-1605.
[Saiga 2006] Saiga, A.; Okumura, T.; Makihara, T.; Katsuda, S.; Morimatsu, F.; Nishimura, T. Action mechanism of an angiotensin I-converting enzyme inhibitory peptide derived from chicken breast muscle (2006), J. Agric. Food Chem., 54, 942-945.
[Xu 2006] Xu, Y.Y.; Yang, C.; Li, S.N. Effects of genistein on angiotensin-converting enzyme in rats (2006), Life Sci., 79, 828-837.
[Augustyniak 2007] Augustyniak, R.A.; Maliszewska-Scislo, M.; Chen, H.; Fallucca, J.; Rossi, N.F. Acute angiotensin-converting enzyme inhibition evokes bradykinin-induced sympathetic activation in diabetic rats (2007), Am. J. Physiol. Regul. Integr. Comp. Physiol., 293, R2260-R2266.
[Allard 2007] Allard, J.; Buleon, M.; Cellier, E.; Renaud, I.; Pecher, C.; Praddaude, F.; Conti, M.; Tack, I.; Girolami, J.P. ACE inhibitor reduces growth factor receptor expression and signaling but also albuminuria through B2-kinin glomerular receptor activation in diabetic rats (2007), Am. J. Physiol. Renal Physiol., 293, F1083-F1092.
[Molteni 2006] Molteni, A.; Heffelfinger, S.; Moulder, J.E.; Uhal, B.; Castellani, W.J. Potential deployment of angiotensin I converting enzyme inhibitors and of angiotensin II type 1 and type 2 receptor blockers in cancer chemotherapy (2006), Anticancer Agents Med. Chem., 6, 451-460.
[Chen 2007] Chen, Q.; Xuan, G.; Fu, M.; He, G.; Wang, W.; Zhang, H.; Ruan, H. Effect of angiotensin I-converting enzyme inhibitory peptide from rice dregs protein on antihypertensive activity in spontaneously hypertensive rats (2007), Asia Pac. J. Clin. Nutr., 16 Suppl 1, 281-285.
[Yayama 2007] Yayama, K.; Sugiyama, K.; Miyagi, R.; Okamoto, H. Angiotensin-converting enzyme inhibitor enhances liver regeneration following partial hepatectomy: involvement of bradykinin B2 and angiotensin AT1 receptors (2007), Biol. Pharm. Bull., 30, 591-594.
[Nakano 2006] Nakano, D.; Ogura, K.; Miyakoshi, M.; Ishii, F.; Kawanishi, H.; Kurumazuka, D.; Kwak, C.J.; Ikemura, K.; Takaoka, M.; Moriguchi, S.; Iino, T.; Kusumoto, A.; Asami, S.; Shibata, H.; Kiso, Y.; Matsumura, Y. Antihypertensive effect of angiotensin I-converting enzyme inhibitory peptides from a sesame protein hydrolysate in spontaneously hypertensive rats (2006), Biosci. Biotechnol. Biochem., 70, 1118-1126.
[Fedorov 2006] Fedorov, V.N.; Salnikov, E.V.; Sidorov, A.V.; Bogatushin, A.V.; Fateev, M.M. Survival of rats with experimental chronic heart failure depending on pharmacodynamic and pharmacokinetic parameters of angiotensin-converting enzyme inhibitors and beta-adrenoceptor blockers (2006), Bull. Exp. Biol. Med., 141, 40-43.
[Ceconi 2007a] Ceconi, C.; Francolini, G.; Bastianon, D.; Gitti, G.L.; Comini, L.; Ferrari, R. Differences in the effect of angiotensin-converting enzyme inhibitors on the rate of endothelial cell apoptosis: in vitro and in vivo studies (2007), Cardiovasc. Drugs Ther., 21, 423-429.
[Ishii 2006] Ishii, N.; Ikenaga, H.; Carmines, P.K.; Takada, N.; Okazaki, T.; Nagai, T.; Maeda, T.; Aoki, Y.; Saruta, T.; Katagiri, M. Impact of angiotensin-converting enzyme inhibition on renal cortical nitrotyrosine content during increased extracellular glucose concentration (2006), Clin. Biochem., 39, 633-639.
[Murray 2007] Murray, B.A.; FitzGerald, R.J. Angiotensin converting enzyme inhibitory peptides derived from food proteins: biochemistry, bioactivity and production (2007), Curr. Pharm. Des., 13, 773-791.
[Tuerkay 2008] Tuerkay, C.; Yoenem, O.; Arici, S.; Koyuncu, A.; Kanbay, M. Effect of angiotensin-converting enzyme inhibition on experimental hepatic fibrogenesis (2008), Digest. Dis. Sci., 53, 789-793.
[Toba 2006] Toba, H.; Miki, S.; Shimizu, T.; Yoshimura, A.; Inoue, R.; Sawai, N.; Tsukamoto, R.; Murakami, M.; Morita, Y.; Nakayama, Y.; Kobara, M.; Nakata, T. The direct antioxidative and anti-inflammatory effects of peroxisome proliferator-activated receptors ligands are associated with the inhibition of angiotensin converting enzyme expression in streptozotocin-induced diabetic rat aorta (2006), Eur. J. Pharmacol., 549, 124-132.
[Takai 2007] Takai, S.; Yamamoto, D.; Jin, D.; Inagaki, S.; Yoshikawa, K.; Tanaka, K.; Miyazaki, M. Inhibition of matrix metalloproteinase-9 activity by lisinopril after myocardial infarction in hamsters (2007), Eur. J. Pharmacol., 568, 231-233.
[Windt 2008] Windt, W.A.; van Dokkum, R.P.; Kluppel, C.A.; Jeronimus-Stratingh, C.M.; Hut, F.; de Zeeuw, D.; Henning, R.H. Therapeutic resistance to angiotensin converting enzyme (ACE) inhibition is related to pharmacodynamic and -kinetic factors in 5/6 nephrectomized rats (2008), Eur. J. Pharmacol., 580, 231-240.
[Santos 2008] Santos, E.L.; de Picoli Souza, K.; Guimaraes, P.B.; Reis, F.C.; Silva, S.M.; Costa-Neto, C.M.; Luz, J.; Pesquero, J.B. Effect of angiotensin converting enzyme inhibitor enalapril on body weight and composition in young rats (2008), Int. Immunopharmacol., 8, 247-253.
[Gokce 2008] Gokce, G.; Karboga, H.; Yildiz, E.; Ayan, S.; Gultekin, Y. Effect of angiotensin-converting enzyme inhibition and angiotensin II type 1 receptor blockade on apoptotic changes in contralateral testis following unilateral testicular torsion (2008), Int. Urol. Nephrol., 40, 989-995.
[Miguel 2007] Miguel, M.; Manso, M.; Aleixandre, A.; Alonso, M.J.; Salaices, M.; Lopez-Fandino, R. Vascular effects, angiotensin I-converting enzyme (ACE)-inhibitory activity, and antihypertensive properties of peptides derived from egg white (2007), J. Agric. Food Chem., 55, 10615-10621.
[Qian 2007] Qian, Z.J.; Je, J.Y.; Kim, S.K. Antihypertensive effect of angiotensin i converting enzyme-inhibitory peptide from hydrolysates of Bigeye tuna dark muscle, Thunnus obesus (2007), J. Agric. Food Chem., 55, 8398-8403.
[Katayama 2008] Katayama, K.; Anggraeni, H.E.; Mori, T.; Ahhmed, A.M.; Kawahara, S.; Sugiyama, M.; Nakayama, T.; Maruyama, M.; Muguruma, M. Porcine skeletal muscle troponin is a good source of peptides with Angiotensin-I converting enzyme inhibitory activity and antihypertensive effects in spontaneously hypertensive rats (2008), J. Agric. Food Chem., 56, 355-360.
[Kodera 2006] Kodera, T.; Nio, N. Identification of an angiotensin I-converting enzyme inhibitory peptides from protein hydrolysates by a soybean protease and the antihypertensive effects of hydrolysates in spontaneously hypertensive model rats (2006), J. Food Sci., 71, C164-C173.
[Katayama 2007] Katayama, K.; Katayama, K.; Mori, T.; Kawahara, S.; Miake, K.; Kodama, Y.; Sugiyama, M.; Kawamura, Y.; Nakayama, T.; Maruyama, M.; Muguruma, M. Angiotensin-I converting enzyme inhibitory peptide derived from porcine skeletal muscle myosin and its antihypertensive activity in spontaneously hypertensive rats (2007), J. Food Sci., 72, S702-S706.
[Minami 2007] Minami, N.; Li, Y.; Guo, Q.; Kawamura, T.; Mori, N.; Nagasaka, M.; Ogawa, M.; Ito, O.; Kurosawa, H.; Kanazawa, M.; Kohzuki, M. Effects of angiotensin-converting enzyme inhibitor and exercise training on exercise capacity and skeletal muscle (2007), J. Hypertens., 25, 1241-1248.
[Hayashi 2007] Hayashi, A.; Kimoto, K. Nicotianamine preferentially inhibits angiotensin I-converting enzyme (2007), J. Nutr. Sci. Vitaminol., 53, 331-336.
[Alaei 2007] Alaei, H.; Hosseini, M. Angiotensin converting enzyme inhibitor captopril modifies conditioned place preference induced by morphine and morphine withdrawal signs in rats (2007), Pathophysiology, 14, 55-60.
[Weisinger 2008] Weisinger, H.S.; Begg, D.P.; Egan, G.F.; Jayasooriya, A.P.; Lie, F.; Mathai, M.L.; Sinclair, A.J.; Wark, J.D.; Weisinger, R.S. Angiotensin converting enzyme inhibition from birth reduces body weight and body fat in Sprague-Dawley rats (2008), Physiol. Behav., 93, 820-825.
[Ren 2008] Ren, J.; Li, H.; Prior, B.M.; Yang, H.T. Angiotensin converting enzyme inhibition enhances collateral artery remodeling in rats with femoral artery occlusion (2008), Am. J. Med. Sci., 335, 177-187.
[Diaz-Sylvester 2008] Diaz-Sylvester, P.L.; Fiori, M.C.; Dieguez, S.M.; Mueller, A.C.; Lopardo, M.L.; Amorena, C.E. Effect of chronic inhibition of converting enzyme on proximal tubule acidification (2008), Am. J. Physiol. Regul. Integr. Comp. Physiol., 294, R2014-R2020.
[Montenegro 2009] Montenegro, M.F.; Pessa, L.R.; Tanus-Santos, J.E. Isoflavone genistein inhibits the angiotensin-converting enzyme and alters the vascular responses to angiotensin I and bradykinin (2009), Eur. J. Pharmacol., 607, 173-177.
[Hamming 2008] Hamming, I.; van Goor, H.; Turner, A.J.; Rushworth, C.A.; Michaud, A.A.; Corvol, P.; Navis, G. Differential regulation of renal angiotensin-converting enzyme (ACE) and ACE2 during ACE inhibition and dietary sodium restriction in healthy rats (2008), Exp. Physiol., 93, 631-638.
[Diz 2008] Diz, D.I.; Garcia-Espinosa, M.A.; Gegick, S.; Tommasi, E.N.; Ferrario, C.M.; Ann Tallant, E.; Chappell, M.C.; Gallagher, P.E. Injections of angiotensin-converting enzyme 2 inhibitor MLN4760 into nucleus tractus solitarii reduce baroreceptor reflex sensitivity for heart rate control in rats (2008), Exp. Physiol., 93, 694-700.
[Saiga 2008] Saiga, A.; Iwai, K.; Hayakawa, T.; Takahata, Y.; Kitamura, S.; Nishimura, T.; Morimatsu, F. Angiotensin I-converting enzyme-inhibitory peptides obtained from chicken collagen hydrolysate (2008), J. Agric. Food Chem., 56, 9586-9591.
[Kim 2008] Kim, M.Y.; Baik, S.K.; Park, D.H.; Jang, Y.O.; Suk, K.T.; Yea, C.J.; Lee, I.Y.; Kim, J.W.; Kim, H.S.; Kwon, S.O.; Cho, M.Y.; Ko, S.B.; Chang, S.J.; Um, S.H.; Han, K.H. Angiotensin receptor blockers are superior to angiotensin-converting enzyme inhibitors in the suppression of hepatic fibrosis in a bile duct-ligated rat model (2008), J. Gastroenterol., 43, 889-896.
[Richardson 2008] Richardson, M.A.; Gupta, A.; OBrien, L.A.; Berg, D.T.; Gerlitz, B.; Syed, S.; Sharma, G.R.; Cramer, M.S.; Heuer, J.G.; Galbreath, E.J.; Grinnell, B.W. Treatment of sepsis-induced acquired protein C deficiency reverses angiotensin-converting enzyme-2 inhibition and decreases pulmonary inflammatory response (2008), J. Pharmacol. Exp. Ther., 325, 17-26.
[Olszanecki 2008] Olszanecki, R.; Bujak-Gizycka, B.; Madej, J.; Suski, M.; Wolkow, P.P.; Jawien, J.; Korbut, R. Kaempferol, but not resveratrol inhibits angiotensin converting enzyme (2008), J. Physiol. Pharmacol., 59, 387-392.
[Otani 2009] Otani, L.; Ninomiya, T.; Murakami, M.; Osajima, K.; Kato, H.; Murakami, T. Sardine peptide with angiotensin I-converting enzyme inhibitory activity improves glucose tolerance in stroke-prone spontaneously hypertensive rats (2009), Biosci. Biotechnol. Biochem., 73, 2203-2209.
[Mecawi 2009] Mecawi, A.S.; Araujo, I.G.; Fonseca, F.V.; Almeida-Pereira, G.; Cortes, W.S.; Rocha, F.F.; Reis, L.C. Behavioural changes induced by angiotensin-converting enzyme inhibition during pregnancy and lactation in adult offspring rats (2009), Clin. Exp. Pharmacol. Physiol., 36, 495-500.
[Thaveau 2010] Thaveau, F.; Zoll, J.; Bouitbir, J.; Nguessan, B.; Plobner, P.; Chakfe, N.; Kretz, J.G.; Richard, R.; Piquard, F.; Geny, B. Effect of chronic pre-treatment with angiotensin converting enzyme inhibition on skeletal muscle mitochondrial recovery after ischemia/reperfusion (2010), Fundam. Clin. Pharmacol., 24, 333-340.
[Nakahara 2010] Nakahara, T.; Sano, A.; Yamaguchi, H.; Sugimoto, K.; Chikata, H.; Kinoshita, E.; Uchida, R. Antihypertensive effect of peptide-enriched soy sauce-like seasoning and identification of its angiotensin I-converting enzyme inhibitory substances (2010), J. Agric. Food Chem., 58, 821-827.
[Lucero 2010] Lucero, H.A.; Kintsurashvili, E.; Marketou, M.E.; Gavras, H. Cell signaling, internalization, and nuclear localization of the angiotensin converting enzyme in smooth muscle and endothelial cells (2010), J. Biol. Chem., 285, 5555-5568.
[Ogawa 2009] Ogawa, A.; Suzuki, Y.; Aoyama, T.; Takeuchi, H. Dietary alpha-linolenic acid inhibits angiotensin-converting enzyme activity and mRNA expression levels in the aorta of spontaneously hypertensive rats (2009), J. Oleo Sci., 58, 355-360.
[Wijesekara 2010] Wijesekara, I.; Kim, S.K. Angiotensin-I-converting enzyme (ACE) inhibitors from marine resources: prospects in the pharmaceutical industry (2010), Mar. Drugs, 8, 1080-1093.
[Adam 2010] Adam, A.; Leclair, P.; Montpas, N.; Koumbadinga, G.A.; Bachelard, H.; Marceau, F. Altered cardiac bradykinin metabolism in experimental diabetes caused by the variations of angiotensin-converting enzyme and other peptidases (2010), Neuropeptides, 44, 69-75.
[Velkoska 2010] Velkoska, E.; Warner, F.J.; Cole, T.J.; Smith, I.; Morris, M.J. Metabolic effects of low dose angiotensin converting enzyme inhibitor in dietary obesity in the rat (2010), Nutr. Metab. Cardiovasc. Dis., 20, 49-55.
[Wang 2014] Wang, Y.K.; Shen, D.; Hao, Q.; Yu, Q.; Wu, Z.T.; Deng, Y.; Chen, Y.F.; Yuan, W.J.; Hu, Q.K.; Su, D.F.; Wang, W.Z. Overexpression of angiotensin-converting enzyme 2 attenuates tonically active glutamatergic input to the rostral ventrolateral medulla in hypertensive rats (2014), Am. J. Physiol. Heart Circ. Physiol., 307, H182-H190.
[Arutyunyan 2014] Arutyunyan, T.; Korystova, A.; Kublik, L.; Levitman, M.; Shaposhnikova, V.; Appazov, N.; Narmanova, R.; Ibadullayeva, S.; Korystov, Y. Camel thorn extract reduces activity of angiotensin-converting enzyme in rat aorta increased during aging and treatment with NO-Synthase inhibitor (2014), Bull. Exp. Biol. Med., 158, 222-224.
[Crestani 2014] Crestani, S.; Gasparotto Junior, A.; Marques, M.C.; Sullivan, J.C.; Webb, R.C.; da Silva-Santos, J.E. Enhanced angiotensin-converting enzyme activity and systemic reactivity to angiotensin II in normotensive rats exposed to a high-sodium diet (2014), Vascul. Pharmacol., 60, 67-74.
[Reis 2018] Reis, R.I.; Nogueira, M.D.; Campanha-Rodrigues, A.L.; Pereira, L.M.; Andrade, M.C.C.; Parreiras-E-Silva, L.T.; Costa-Neto, C.M.; Mortara, R.A.; Casarini, D.E. The binding of captopril to angiotensin I-converting enzyme triggers activation of signaling pathways (2018), Am. J. Physiol. Cell Physiol., 315, C367-C379 .
[Zouari 2017] Zouari, R.; Hamden, K.; El Feki, A.; Chaabouni, K.; Makni-Ayadi, F.; Sallemi, F.; Ellouze-Chaabouni, S.; Ghribi-Aydi, D. Evaluation of Bacillus subtilis SPB1 biosurfactant effects on hyperglycemia, angiotensin I-converting enzyme (ACE) activity and kidney function in rats fed on high-fat-high-fructose diet (2017), Arch. Physiol. Biochem., 123, 112-120 .
[Takagaki 2015] Takagaki, A.; Nanjo, F. Effects of metabolites produced from (-)-epigallocatechin gallate by rat intestinal bacteria on angiotensin I-converting enzyme activity and blood pressure in spontaneously hypertensive rats (2015), J. Agric. Food Chem., 63, 8262-8266 .